B3GALT1: pathway-derived functional interactions
Reactome functional interaction network. Organism: Homo sapiens.

B3GALT1 is acted on by [expression control] HNF4A.